A lipid-related gene of Rattus norvegicus (LIPID MAPS Proteome Database).

Summary: acts as an ATP-dependent bile salt export pump; transports taurochenodeoxycholate, taurocholate, and other bile salts [RGD, Feb 2006]
Function: Involved in the ATP-dependent secretion of bile salts into the canaliculus of hepatocytes.
Similarity: Belongs to the ABC transporter superfamily. ABCB family. Multidrug resistance exporter (TC 3.A.1.201) subfamily
Similarity: Contains 2 ABC transmembrane type-1 domains
Similarity: Contains 2 ABC transporter domains
Subcellular Location: Membrane; Multi-pass membrane protein.
Subunit: Interacts with HAX1
Tissue Specificity: Expressed predominantly, if not exclusively in the liver, where it was further localized to the canalicular microvilli and to subcanalicular vesicles of the hepatocytes by in situ.
KEGG pathways: ABC transporters; Bile secretion
GO function: ATPase activity, coupled to transmembrane movement of substances (IBA); ATP binding (IEA); canalicular bile acid transmembrane transporter activity (IDA); drug transmembrane transporter activity (IDA)
GO process: canalicular bile acid transport (IDA); drug export (IDA); drug transmembrane transport (IDA); response to drug (IMP); response to estrogen (IEP); response to oxidative stress (IEP)
GO component: apical plasma membrane (IDA); Golgi apparatus (IDA); Golgi membrane (IDA); integral component of membrane (IBA); plasma membrane (IDA)
Domains: AAA+ ATPase domain; ABC transporter type 1, transmembrane domain; ABC transporter, conserved site; ABC_transporter-like; P-loop containing nucleoside triphosphate hydrolase

The entry described above is Abcb11, ATP-binding cassette, subfamily B (MDR/TAP), member 11 (Rattus norvegicus).